PLTP (phospholipid transfer protein)
Signalling relations curated in SPIKE. Organism: Homo sapiens.

- Interacts with: APOA2 (IP) [PMID 16189514]